One subsystem of Smallbone2013 - Yeast metabolic model with modular rate law, merged with Pritchard 2002 (BioModels BIOMD0000000473), a genome-scale metabolic model of Saccharomyces cerevisiae S288C: 1 reaction.
The model assigns no subsystems; reactions are grouped by the KEGG pathway of their KEGG reaction, so a group may be only a fragment of its pathway.

reaction | equation | compartment | EC | gene rule | PMID
tyrosine transaminase | 3-(4-hydroxyphenyl)pyruvate + L-glutamate ⇌ 2-oxoglutarate + L-tyrosine | cell | - | - | -

Subsystem: Isoquinoline alkaloid biosynthesis